probable permease of ABC transporter (PA5075)

Organism: Pseudomonas aeruginosa PAO1
Location: Cytoplasmic Membrane
General function: transport
Specific function: transporter activity